Riboflavin biosynthesis protein ribF (ribF, b0025, UniProt P0AG40); also called Riboflavin kinase, Flavokinase, FMN adenylyltransferase, FAD pyrophosphorylase, FAD synthase

Organism: Escherichia coli K-12 MG1655
EC: 2.7.1.26, 2.7.7.2
General function: Involved in FMN adenylyltransferase activity
Specific function: ATP + riboflavin = ADP + FMN

Reactions
Riboflavin + Adenosine triphosphate => Adenosine diphosphate + Hydrogen ion + Flavin Mononucleotide + ADP

Metabolites
Adenosine triphosphate; ADP; FAD; Flavin Mononucleotide; Hydrogen ion; Pyrophosphate; Riboflavin

Gene Ontology
Function: adenylyltransferase activity; catalytic activity; FMN adenylyltransferase activity; kinase activity; nucleotidyltransferase activity; riboflavin kinase activity; transferase activity; transferase activity, transferring phosphorus-containing groups
Process: metabolic process; nitrogen compound metabolic process; riboflavin biosynthetic process; riboflavin metabolic process

References
PMID 9278503, PMID 16738553, PMID 2985604, PMID 1630901